Signed signalling graph, receptors to effectors. Organism: Homo sapiens.

HRAS GTP (any of HRAS, KRAS, NRAS, RRAS) activates (+) BRAF; RAF1; PLCE1
RAF1 activates (+) MAP2K1
ADORA2A (any of ADORA2A, ADORA2B, LPAR1, F2R, LPAR3, FPR1, LPAR4, P2RY1, LPAR5, F2RL3, LPAR2) activates (+) GNAS; GNAQ
GNAQ activates (+) PLCB1
GNAS activates (+) ADCY1
PLCG1 activates (+) diglyceride; calcium atom
diglyceride activates (+) PRKCA
PRKCA (any of PRKCA, PRKCB, PRKCG) activates (+) PRKD3
PRKD3 (any of PRKD3, PRKD2, PRKD1) activates (+) RAP1A GTP
DOCK4 activates (+) RAP1A GTP
SIPA1L1 inhibits (-) RAP1A GTP
RAP1GAP inhibits (-) RAP1A GTP
CDH1 activates (+) RAPGEF1
CTNNB1 activates (+) MAGI3
MAGI3 (any of MAGI3, MAGI1, MAGI2) activates (+) RAPGEF6
RAPGEF6 (any of RAPGEF6, RAPGEF2) activates (+) RAP1A GTP
MRAS inhibits (-) RAPGEF5
RAPGEF5 activates (+) RAP1A GTP
CNR1 (any of CNR1, DRD2) activates (+) GNAI1
GNAI1 (any of GNAI1, GNAI2, GNAI3, GNAO1) activates (+) Cell cycle
SIPA1L2 inhibits (-) RAP1A GTP
CALML6 calcium atom (any of CALML6, CALML5, CALM1, CALM2, CALM3, CALML3) activates (+) ADCY1
ADCY1 (any of ADCY1, ADCY2, ADCY3, ADCY5, ADCY6, ADCY7, ADCY8, ADCY9, ADCY4) activates (+) 3',5'-cyclic AMP
3',5'-cyclic AMP activates (+) RAPGEF3
RAPGEF3 (any of RAPGEF3, RAPGEF4) activates (+) RAP1A GTP
CSF1 (any of CSF1, EFNA1, EFNA2, EFNA3, EFNA4, EFNA5, EGF, FGF1, FGF2, FGF3, FGF4, FGF5, FGF6, FGF7, FGF8, FGF9, FGF10, FGF11, FGF12, FGF13, FGF14, VEGFD, FGF20, FGF21, FGF22, ANGPT1, ANGPT2, HGF, IGF1, INS, KITLG, NGF, ANGPT4, PDGFA, PDGFB, PGF, PDGFC, VEGFA, VEGFB, VEGFC, PDGFD, FGF23, FGF18, FGF17, FGF16, FGF19) activates (+) CSF1R
CSF1R (any of CSF1R, EGFR, EPHA2, FGFR1, FGFR3, FGFR2, FGFR4, FLT1, FLT4, IGF1R, INSR, KDR, KIT, MET, NGFR, PDGFRA, PDGFRB, TEK) activates (+) PLCB1; CRK
PLCB1 (any of PLCB1, PLCB2, PLCB3, PLCB4) activates (+) diglyceride; calcium atom
calcium atom activates (+) RASGRP2
RASGRP2 activates (+) RAP1A GTP
diglyceride activates (+) RASGRP3
RASGRP3 activates (+) RAP1A GTP
LAT activates (+) LCP2 SKAP1 FYB LCP2 SKAP1
LCP2 SKAP1 FYB LCP2 SKAP1 activates (+) LCP2 SKAP1
LCP2 SKAP1 activates (+) RAP1A GTP
BCAR1 activates (+) CRK
CRK (any of CRK, CRKL) activates (+) RAPGEF1
RAPGEF1 activates (+) RAP1A GTP
RAP1A GTP activates (+) RASSF5; MAP2K3; MLLT4; BRAF; VAV2 TIAM1; ARAP3; PRKD1; KRIT1; SRC FARP2; PIK3R5; APBB1IP; PLCE1; RGS14
RAP1A GTP inhibits (-) RALGDS; ID1
ID1 inhibits (-) THBS1
THBS1 activates (+) Cell adhesion
RALGDS activates (+) RAC1; RALA
RALA (any of RALA, RALB) activates (+) Cell cycle
RAC1 (any of RAC1, RAC2, RAC3) activates (+) Transcription regulation
RGS14 activates (+) ITGAL
PLCE1 activates (+) Lipid degradation
APBB1IP activates (+) VASP; PFN3; TLN1
TLN1 (any of TLN1, TLN2) activates (+) ITGA2B
ITGA2B (any of ITGA2B, ITGB3) activates (+) Cell adhesion
PFN3 (any of PFN3, PFN4, PFN1, PFN2) activates (+) ACTB
VASP activates (+) ACTB
PIK3R5 (any of PIK3R5, PIK3CA, PIK3CB, PIK3CD, PIK3CG, PIK3R1, PIK3R2, PIK3R3) activates (+) AKT3
AKT3 (any of AKT3, AKT1, AKT2) activates (+) Glycogen biosynthesis
SRC FARP2 activates (+) CDC42
CDC42 activates (+) PRKCI PARD6A PARD3; ACTB
KRIT1 activates (+) CTNNB1
CTNNB1 activates (+) CDH1
PRKD1 activates (+) ITGAL
ARAP3 activates (+) RHOA
RHOA activates (+) ACTB
VAV2 TIAM1 activates (+) RAC1
RAC1 (any of RAC1, RAC2, RAC3) activates (+) PRKCI PARD6A PARD3
PRKCI PARD6A PARD3 (any of PRKCI, PRKCZ, PARD6A, PARD6G, PARD6B, PARD3) activates (+) Inflammatory response / Cell cycle
BRAF activates (+) MAP2K1
MAP2K1 (any of MAP2K1, MAP2K2) activates (+) MAPK1
MAPK1 (any of MAPK1, MAPK3) activates (+) Cell cycle
MLLT4 activates (+) CTNND1
CTNND1 activates (+) CDH1
CDH1 activates (+) Cell cycle
MAP2K3 (any of MAP2K3, MAP2K6) activates (+) MAPK14
MAPK14 (any of MAPK14, MAPK11, MAPK13, MAPK12) activates (+) Stress response / Cell cycle
RASSF5 activates (+) ITGAL
ITGAL (any of ITGAL, ITGAM, ITGB1, ITGB2) activates (+) Cell adhesion

Genes (207): ACTB, ACTG1, ADCY1, ADCY2, ADCY3, ADCY4, ADCY5, ADCY6, ADCY7, ADCY8, ADCY9, ADORA2A, ADORA2B, AFDN, AKT1, AKT2, AKT3, ANGPT1, ANGPT2, ANGPT4, APBB1IP, ARAP3, BCAR1, BRAF, CALM1, CALM2, CALM3, CALML3, CALML5, CALML6, CDC42, CDH1, CNR1, CRK, CRKL, CSF1, CSF1R, CTNNB1, CTNND1, DOCK4, DRD2, EFNA1, EFNA2, EFNA3, EFNA4, EFNA5, EGF, EGFR, EPHA2, F2R, F2RL3, FARP2, FGF1, FGF10, FGF11, FGF12, FGF13, FGF14, FGF16, FGF17, FGF18, FGF19, FGF2, FGF20, FGF21, FGF22, FGF23, FGF3, FGF4, FGF5, FGF6, FGF7, FGF8, FGF9, FGFR1, FGFR2, FGFR3, FGFR4, FLT1, FLT4, FPR1, FYB1, GNAI1, GNAI2, GNAI3, GNAO1, GNAQ, GNAS, HGF, HRAS, ID1, IGF1, IGF1R, INS, INSR, ITGA2B, ITGAL, ITGAM, ITGB1, ITGB2, ITGB3, KDR, KIT, KITLG, KRAS, KRIT1, LAT, LCP2, LPAR1, LPAR2, LPAR3, LPAR4, LPAR5, MAGI1, MAGI2, MAGI3, MAP2K1, MAP2K2, MAP2K3, MAP2K6, MAPK1, MAPK11, MAPK12, MAPK13, MAPK14, MAPK3, MET, MRAS, NGF, NGFR, NRAS, P2RY1, PARD3, PARD6A, PARD6B, PARD6G, PDGFA, PDGFB, PDGFC, PDGFD, PDGFRA, PDGFRB, PFN1, PFN2, PFN3, PFN4, PGF, PIK3CA, PIK3CB, PIK3CD, PIK3CG, PIK3R1, PIK3R2, PIK3R3, PIK3R5, PLCB1, PLCB2, PLCB3, PLCB4, PLCE1, PLCG1, PRKCA, PRKCB, PRKCG, PRKCI, PRKCZ, PRKD1, PRKD2, PRKD3, RAC1, RAC2, RAC3, RAF1, RALA, RALB, RALGDS, RAP1A, RAP1B, RAP1GAP, RAPGEF1, RAPGEF2, RAPGEF3, RAPGEF4, RAPGEF5, RAPGEF6, RASGRP2, RASGRP3, RASSF5, RGS14, RHOA, RRAS, SIPA1, SIPA1L1, SIPA1L2, SKAP1, SRC, TEK, THBS1, TIAM1, TLN1, TLN2, VASP, VAV2, VEGFA, VEGFB, VEGFC, VEGFD

Pathway: Rap1 signaling pathway